ZSCAN5B (Homo sapiens): relations recorded in Comparative Toxicogenomics Database
Pathway Commons computed the links between genes from records about chemicals. Many just mean that two genes share a chemical or a treatment in the cited papers.

ZSCAN5B has its state changed by CXCL8 [PMID 25435355, 28238931]; HSPA1A [PMID 25435355, 31730894].
ZSCAN5B is affected by aflatoxin B1 [PMID 27153756]; benzo[a]pyrene [PMID 25435355, 27901495]; malathion [PMID 37047231].